MNXR193103: reaction in the MetaNetX namespace

Reaction: L-lyxonate + CO2 = 2-carboxy-L-lyxonate + H(+)
Mass and charge balanced.
Compounds:
- L-lyxonate (MNXM1364065; chebi:145753), C5H9O6, charge -1, SMILES O=C([O-])[C@H](O)[C@H](O)[C@@H](O)CO
- CO2 (MNXM13; chebi:16526), CO2, charge 0, SMILES O=C=O
- 2-carboxy-L-lyxonate (MNXM14212; chebi:149765), C6H8O8, charge -2, SMILES O=C([O-])C(O)(C(=O)[O-])[C@H](O)[C@@H](O)CO
- H(+) (MNXM1; mnx:PROTON), H, charge 1, SMILES [H+]
EC numbers: 4.1.1

The same reaction in each source database:
- MetaCyc RXN-21401: 2-carboxy-L-lyxonate + H+ => L-lyxonate + CO2
- Rhea 64216: 2-carboxy-L-lyxonate + H(+) = L-lyxonate + CO2
